CLDN2 (claudin 2)
Signalling relations curated in SPIKE. Organism: Homo sapiens.

Interacts with: KRTAP4-12 (IP) [PMID 16189514, 16713569]